EC 2.7.11.1: non-specific serine/threonine protein kinase (BRENDA) (part 15 of 28)
Variants in Mus musculus: knockdown of RSK2 by siRNA expression in NIH3T3 cells blocks foci formation, overview [Cho 2007]; K54M (site-directed mutagenesis of splicing variant TSSKalpha) [Wei 2007]; co-immunoprecipitation experiments employing cultured cell extracts indicate that Stk33 and vimentin are associated in vivo [Brauksiepe 2008]; serine/threonine kinase-protein kinase B (Akt) and extracellular signal-regulated kinase (ERK1/2) regulate ventilator-induced pulmonary fibrosis after bleomycin-induced acute lung injury. High-tidal volume ventilation-induced lung fibrosis is attenuated in Akt deficient mice and in mice with pharmacologic inhibition of ERK1/2 activity by PD98059 [Li 2008]; K40R (kinase-dead MPK38 mutant shows no complex formation with ASK1 since MPK38-ASK1 complex formation is dependent on the activities of both kinases) [Jung 2008]; ectopic expression of wild-type MPK38, but not kinase-dead MPK38, stimulates ASK1 activity by Thr838 phosphorylation and enhances ASK1-mediated signaling to both JNK and p38 kinases [Jung 2008]; generation of kinase-dead Mpk38 and enzyme knockout by Mpk38-specific siRNA [Seong 2012]; generation of Tssk1/2 (+/-) and (-/-) knockout mice, the latter show male infertility and highly reduced sperm numbers, while unaltered body, testis, and epididymis weight, compared to the wild-type mice, phenotypes, overview [Shang 2010]; T197A (site-directed mutagenesis of the autophosphorylation site Thr residue of isozyme Tssk4) [Wei 2013]; construction of a kinase-dead mutant Tssk4M [Fu 2016b]; enzyme silencing by CK1delta siRNA, phenotype, overview [Greer 2014b]; gene PIM1, recombinant overexpression in enzyme-deficient trangenic Pim1-Tx Mus musculus driven by vav hematopoietic promoter/regulatory elements. Compared to wild-type littermates, Pim1-Tx mice show enhanced hematopoiesis as demonstrated by increased numbers of Lin-Sca-1+c-Kit+ (LSK) hematopoietic stem/progenitor cells and cobblestone area forming cells, higher BrdU incorporation in long-term hematopoietic stem cell population, and a better ability to reconstitute lethally irradiated mice. Construction of Pim1-/-, Pim2-/-, Pim3-/- single knockout mice. hematopoietic stem cells from Pim1-/- KO mice show impaired long-term hematopoietic repopulating capacity in secondary and competitive transplantations. The defects are not observed in hematopoietic stem cells from Pim2-/- or Pim3-/- knockout mice. Limiting dilution competitive transplantation assay estimated that the frequency of LSKCD34. hematopoietic stem cells is reduced by about 28-fold in Pim1-/- KO mice compared to wild-type littermates. Approximately 10% of Pim1-Tx mice develope acute lymphoblastic leukemia/lymphoma between 141 and 435 days of life while wild-type littermates are leukemia free in entire lifetime. Hematopoiesis-associated genes are affected by Pim1 kinase. Phenotypes, detailed overview [An 2013b]
Variants in Mus musculus: W80A (the mutation confers resistance to the Akt inhibitor MK2206) [Kearney 2019]; S347A (non-phosphorylatable mutant enzyme of CK1delta exhibits higher specific activity on PER2 protein) [Eng 2017]
Subunits in Mus musculus: TSSK3 contains a T-loop structure [Bucko-Justyna 2005]; isozyme structure analysis, PKN kinase contains a catalytic domain homologous to that of protein kinase C, as well as a unique regulatory region containing antiparallel coiled-coil domain, the ACC domain, and an autoinhibitory C2 domain binding activators [Mukai 2003]; SSTK is a small enzyme consisting only of the C- and N-terminal lobe of a protein kinase catalytic domain [Spiridonov 2005]; splicing variant beta has an insertion of ten amino acid residues, RLTPSLSAAG, in region VIb of the HisArgAsp domain [Wei 2007]; splicing variant delta has an insertion of ten amino acid residues, RLTPSLSAAG, in region VIb of the HisArgAsp domain [Wei 2007]; splicing variant gamma has an insertion of ten amino acid residues, RLTPSLSAAG, in region VIb of the HisArgAsp domain [Wei 2007]; TSSK5alpha has no insertion of ten amino acid residues in region VIb of the HisArgAsp domain [Wei 2007]; x * 35000, SDS-PAGE [Fu 2016a]
Molecular weight in Mus musculus: 35000 Da (x * 35000, SDS-PAGE) [Fu 2016a]
pH optimum in Mus musculus: 7.2 (assay at) [Phin 2003]; 7.4 (TSSK3) [Bucko-Justyna 2005]; 7.5 (PDK1 assay at) [Bucko-Justyna 2005]; 7.5 (assay at) [Wei 2007, Kim 2011, Schael 2013b]; 7 (assay at) [Brauksiepe 2008]
pH range in Mus musculus: 6.8-8.2 (TSSK3 shows a broad range pH-optimum) [Bucko-Justyna 2005]
Temperature optimum in Mus musculus: 30 °C (assay at) [Phin 2003, Cho 2007, Wei 2007, Brauksiepe 2008, Schael 2013b]; 30 °C (TSSK3, and phosphoinositide-dependent kinase-1 assay at) [Bucko-Justyna 2005]
pI in Mus musculus: 9.1 (amino acid sequence calculation) [Spiridonov 2005]
Cloning in Mus musculus: in COS cells transfected with Kiz-1 complementary DNA Kiz-1 is found mainly in the cytoplasm [Bernard 1994]; located at the distal end of mouse chromosome 5 [Proschel 1995]; isolation of cDNA [Altomare 1995]; bacterially expressed catalytic domain of PKD [Valverde 1994]; expression in COS7 cells [Yan 1998]; alpha'-subunit [Orlandini 1998]; isolation and characterization of cDNA [Wang 2001a]; expression of wild-type and mutant GST-fusion TSSK3s in Escherichia coli strain BL21, expression of Myc-tagged catalytic subunit of phosphoinositide-dependent kinase-1 in human 293T cells [Bucko-Justyna 2005]; PKNalpha gene mapps to 19p12-p13.1 of chromosome 8 situated at the prostanoid receptor gene locus [Mukai 2003]; SSTK gene, DNA and amino acid sequence determination and analysis, transient expression of Myc-tagged SSTK in 293T cells [Spiridonov 2005]; ectopic overexpression of RSK2 in MEF cells induces anchorage-independent cell transformation [Cho 2007]; gene tssk4, localization on chromosome 14qC3, DNA and amino acid sequence determination and analysis of splicing variant beta, expression of wild-type Myc-tagged TSSKbeta in HEK-293T cells [Wei 2007]; gene tssk4, localization on chromosome 14qC3, DNA and amino acid sequence determination and analysis of splicing variant gamma, expression of wild-type Myc-tagged TSSKdelta in HEK-293T cells [Wei 2007]; gene tssk4, localization on chromosome 14qC3, DNA and amino acid sequence determination and analysis of splicing variant gamma, expression of wild-type Myc-tagged TSSKgamma in HEK-293T cells [Wei 2007]; gene tssk4, localization on chromosome 14qC3, DNA and amino acid sequence determination and analysis of splicing variant TSSKalpha, expression of wild-type and mutant Myc-tagged TSSKalpha in HEK-293T cells [Wei 2007]; expressed in Escherichia coli [Brauksiepe 2008]; expression of wild-type and mutant GST-tagged MPK38 in human in MCF-7, HEK-293, H-1299, and HCT-116 cells, coexpression with FLAG-tagged p53 [Seong 2012]; Tssk1 and Tssk2 genes are tandemly located on chromosome 16 separated by an intergenic region of only 3.06 kb [Shang 2010]; isozyme Tssk4, DNA and amino acid sequence determination and analysis, recombinant expression of GST-tagged wild-type isozyme Tssk4 and of Myc-Tssk4T197A mutant in HEK-293T cells [Wei 2013]; isozymes Tssk1, Tssk2, and Tssk3, DNA and amino acid sequence determination and analysis, recombinant expression of the isozymes in HEK-293T cells [Wei 2013]; expressed in Escherichia coli BL21 cells [Fu 2016a]
Cloning in Mus musculus: gene Tssk4, recombinant expression of GST-tagged Tssk4 in Escherichia coli strain BL21 [Fu 2016b]; recombinant CK1 undergoes autoinactivation via autophosphorylation in Escherichia coli cells and thus is undesirably prepared as a phosphorylated and inactivated kinase. To circumvent this problem, a protein expression system is established using Escherichia coli strain BL21(DE3)plambdaPP in which lambda protein phosphatase (lambdaPPase) is constitutively expressed. Using this system, recombinant CK1 isoforms (alpha, delta and epsilon) are readily prepared as unphosphorylated forms. CK1s prepared using BL21(DE3)plambdaPP show markedly higher activity than those prepared by the conventional BL21(DE3). The kinase activity of CK1delta from BL21(DE3)plambdaPP is higher than that prepared by a conventional method consisting of troublesome steps such as in vitro lambdaPPase treatment. The simple method using BL21(DE3)plambdaPP is valuable for preparing highly active CK1s [Akizuki 2018]
Purification in Mus musculus: recombinant wild-type and mutant GST-fusion TSSK3s by glutathione affinity chromatography, recombinant Myc-tagged catalytic subunit of phosphoinositide-dependent kinase-1 from human 293T cells [Bucko-Justyna 2005]; recombinant GST-tagged wild-type Tssk4 and Myc-Tssk4T197A mutant from HEK-293T cells by glutathione affinity and immunoaffinity chromatography, respectively. Native Tssk4 from testis gland by immunoaffinity precipitation [Wei 2013]; glutathione-immobilized bead chromatography, and gel filtration [Fu 2016a]; protein A-coupled Sepharose bead chromatography [Millon-Fremillon 2013]
Application in Mus musculus: medicine (high-tidal-volume ventilation induced microvascular permeability, lung fibrosis, and chemokine production are dependent, in part, on activation of the Akt and ERK1/2 pathways) [Li 2008]; molecular biology (results demonstrate that MPK38 physically interacts with ASK1 in vivo and acts as a positive upstream regulator of ASK1) [Jung 2008]
Names used in Mus musculus: Kiz-1 [Bernard 1994]; LIM domain kinase 1 [Bernard 1994, Cheng 1995, Martindale 2000, Proschel 1995]; 3-phosphoinositide dependent protein kinase-1 [Dong 1999]; PDK1 [Dong 1999, Bucko-Justyna 2005]; protein kinase Sgk [Leong 2003]; serine/threonine-protein kinase Sgk [Leong 2003]; protein kinase B gamma [Brodbeck 2001, Brodbeck 1999]; RAC-gamma serine/threonine protein kinase [Brodbeck 2001]; ribosomal protein S6 kinase alpha 1 [Alcorta 1989]; RAC-alpha serine/threonine kinase [Bellacosa 1993]; DMPK [Groenen 2000]; myotonic dystrophy protein kinase [Groenen 2000, Mahadevan 1993, Jansen 1993, Jansen 1992]; myotonin-protein kinase [Groenen 2000]; DM-kinase [Jansen 1993]; AKT2 [Altomare 1995, Kearney 2019]; RAC-beta serine/threonine protein kinase [Altomare 1995]; protein kinase C, mu type [Matthews 1999, Valverde 1994]; protein kinase Cmu [Matthews 1999]; protein kinase D [Valverde 1994]; ribosomal protein S6 kinase alpha 2 [Kispert 1999]; ribosomal protein S6 kinase beta 2 [Shima 1998]; serine/threonine-protein kinase Chk1 [Sanchez 1997, Flaggs 1997]; serine/threonine-protein kinase ULK1 [Tomoda 1999, Yan 1998]; UNC51 [Tomoda 1999]; Unc51.1 [Tomoda 1999]; peripheral plasma membrane protein CASK [Laverty 1998]; hormonally upregulated neu tumor-associated kinase [Gardner 2000, Korobko 1997]; Hunk [Gardner 2000]; serine/threonine-protein kinase Chk2 [Matsuoka 1998]; KIAA0369 [Burgess 1999]; serine/threonine-protein kinase DCAMKL1 [Burgess 1999]; casein kinase I, epsilon isoform [Kusuda 1999]; casein kinase II [Orlandini 1998, Seldin 1995, Xu 1998]; CK2 [Orlandini 1998, Xu 1998, Schael 2013a]; p53-related protein kinase [Kawai 2001]; serine/threonine-protein kinase Kist [Kawai 2001, Maucuer 1997, Maucuer 1995]; STE20/SPS1-related proline-alanine rich protein kinase [Johnston 2000]; PAK-3 [Burbelo 1999]; serine/threonine-protein kinase PAK 1 [Burbelo 1999]; serine/threonine-protein kinase PAK 3 [Burbelo 1999, Bagrodia 1995]; homeodomain-interacting protein kinase 2 [Wang 2001a, Wang 2000, Kim 1999]; CD43-associated serine/threonine kinase [Wang 2000]; HIPK2 [Kim 1999]; mitotic checkpoint serine/threonine-protein kinase BUB1 [Taylor 1997, Pangilinan 1997]; BUB1 protein kinase [Pangilinan 1997]; mBub1b [Davenport 1999]; mitotic checkpoint serine/threonine-protein kinase BUB1 beta [Davenport 1999]; serine/threonine protein kinase 16 [Ohta 2000, Berson 1999, Stairs 1998, Ligos 1998, Kurioka 1998]; Krct [Stairs 1998]; PKL12 [Ligos 1998]; EDPK [Kurioka 1998]
Names used in Mus musculus: cell division cycle 7-related protein kinase [Kim 1998b]; serine/threonine protein kinase 31 [Wang 2001b]; p70 ribosomal S6 kinase 1 [Phin 2003]; ribosomal S6 kinase 2 [Phin 2003, Cho 2007]; S6K1 [Phin 2003]; S6K2 [Phin 2003]; the enzyme TSSK3 belongs to the family of testis-specific serine-threonine kinases [Bucko-Justyna 2005]; phosphoinositide-dependent kinase-1 [Bucko-Justyna 2005]; PKN belongs to the AGC subfamily of protein kinases [Mukai 2003]; PKN [Mukai 2003]; glycogen synthase kinase-3alphabeta [Lambourne 2005]; see also EC 2.7.11.26 [Lambourne 2005]; serine/threonine protein kinase [Spiridonov 2005]; SSTK [Spiridonov 2005]; the enzyme belongs to the p90RSK, RSK, family of proteins [Cho 2007]; RSK2 [Cho 2007]; testis-specific serine/threonine protein kinase 5 variant alpha [Wei 2007]; testis-specific serine/threonine protein kinase 5 variant beta [Wei 2007]; testis-specific serine/threonine protein kinase 5 variant delta [Wei 2007]; testis-specific serine/threonine protein kinase 5 variant gamma [Wei 2007]; Tssk4 [Wei 2007, Wei 2013, Fu 2016a]; serine/threonine kinase [Brauksiepe 2008, Cao 2010]; Stk33 [Brauksiepe 2008]; MAST-l [Garland 2008]; MAST1 [Garland 2008]; MAST2 [Garland 2008]; MAST3 [Garland 2008]; MAST4 [Garland 2008]; microtubule-associated serine/threonine kinase family [Garland 2008]; serine-threonine kinase [Garland 2008]; AKT [Li 2008]; serine-threonine kinase B [Li 2008]; MPK38 [Jung 2008, Seong 2012]; Murine serine-threonine kinase 38 [Jung 2008]; P21-activated kinase-1 [Mao 2008]; Pak1 [Mao 2008]; phosphoinositide-dependent protein kinase-2 [Mao 2008]; Rho-associated kinase II [Duffy 2009]; ROCKII [Duffy 2009]; c-Jun N-terminal kinase [Densham 2009]; JNK [Densham 2009]; LKB1 [Cao 2010]; Ser/Thr kinase [Cao 2010]; STK11 [Cao 2010]; murine protein serine-threonine kinase 38 [Seong 2012]; testis-specific serine/threonine kinase [Shang 2010]; TSSK1 [Shang 2010, Wei 2013]; TSSK2 [Shang 2010, Wei 2013]; TPL2 [Kim 2011]; tumor progression locus 2 serine/threonine kinase [Kim 2011]; testis specific serine/threonine kinase 4 [Wei 2013]; Tssk3 [Wei 2013]; TSSK5 [Wei 2013]; testis-specific serine/threonine kinase 4 [Fu 2016a, Fu 2016b]; calcium and calmodulin-dependent serine/threonine protein kinase type II [Millon-Fremillon 2013]; CaMKII [Millon-Fremillon 2013]; casein kinase 2 [Schael 2013a, Schael 2013b]; casein kinase 1delta [Greer 2014a, Greer 2014b, Eng 2017]; CK1delta [Greer 2014a, Greer 2014b, Akizuki 2018, Eng 2017]
Names used in Mus musculus: testis-specific kinase 4 UniProt [Fu 2016b]; TSK-4 UniProt [Fu 2016b]; Tssk [Fu 2016b]; TSSK-4 UniProt [Fu 2016b]; PIM1 [An 2013b]; Pim1 serine/threonine kinase [An 2013b]; serine/ [An 2013b]; threonine Pim kinase [An 2013b]; casein kinase 1 [Akizuki 2018]; CK1alpha [Akizuki 2018]; CK1epsilon [Akizuki 2018]; Rho-associated kinase 1 [Lv 2020]; ROCK1 [Lv 2020]; CSNK1D [Eng 2017]

References:
[Bernard 1994] Bernard, O.; Ganiatsas, S.; Kannourakis, G.; Dringen, R. Kiz-1, a protein with LIM zinc finger and kinase domains, is expressed mainly in neurons (1994), Cell Growth Differ., 5, 1159-1171.
[Cheng 1995] Cheng, A.K.; Robertson, E.J. The murine LIM-kinase gene (limk) encodes a novel serine threonine kinase expressed predominantly in trophoblast giant cells and the developing nervous system (1995), Mech. Dev., 52, 187-197.
[Martindale 2000] Martindale, D.W.; Wilson, M.D.; Wang, D.; Burke, R.D.; Chen, X.; Duronio, V.; Koop, B.F. Comparative genomic sequence analysis of the Williams syndrome region (LIMK1-RFC2) of human chromosome 7q11.23 (2000), Mamm. Genome, 11, 890-898.
[Proschel 1995] Proschel, C.; Blouin, M.J.; Gutowski, N.J.; Ludwig, R.; Noble, M. Limk1 is predominantly expressed in neural tissues and phosphorylates serine, threonine and tyrosine residues in vitro (1995), Oncogene, 11, 1271-1281.
[Dong 1999] Dong, L.Q.; Zhang, R.B.; Langlais, P.; He, H.; Clark, M.; Zhu, L.; Liu, F. Primary structure, tissue distribution, and expression of mouse phosphoinositide-dependent protein kinase-1, a protein kinase that phosphorylates and activates protein kinase Czeta (1999), J. Biol. Chem., 274, 8117-8122.
[Leong 2003] Leong, M.L.; Maiyar, A.C.; Kim, B.; O'Keeffe, B.A.; Firestone, G.L. Expression of the serum- and glucocorticoid-inducible protein kinase, Sgk, is a cell survival response to multiple types of environmental stress stimuli in mammary epithelial cells (2003), J. Biol. Chem., 278, 5871-5882.
[Brodbeck 2001] Brodbeck, D.; Hill, M.M.; Hemmings, B.A. Two splice variants of protein kinase B gamma have different regulatory capacity depending on the presence or absence of the regulatory phosphorylation site serine 472 in the carboxyl-terminal hydrophobic domain (2001), J. Biol. Chem., 276, 29550-29558.
[Brodbeck 1999] Brodbeck, D.; Cron, P.; Hemmings, B.A. A human protein kinase Bgamma with regulatory phosphorylation sites in the activation loop and in the C-terminal hydrophobic domain (1999), J. Biol. Chem., 274, 9133-9136.
[Alcorta 1989] Alcorta, D.A.; Crews, C.M.; Sweet, L.J.; Bankston, L.; Jones, S.W.; Erikson, R.L. Sequence and expression of chicken and mouse rsk: homologs of Xenopus laevis ribosomal S6 kinase (1989), Mol. Cell. Biol., 9, 3850-3859.
[Bellacosa 1993] Bellacosa, A.; Franke, T.F.; Gonzalez-Portal, M.E.; Datta, K.; Taguchi, T.; Gardner, J.; Cheng, J.Q.; Testa, J.R.; Tsichlis, P.N. Structure, expression and chromosomal mapping of c-akt: relationship to v-akt and its implications (1993), Oncogene, 8, 745-754.
[Groenen 2000] Groenen, P.J.; Wansink, D.G.; Coerwinkel, M.; van den Broek, W.; Jansen, G.; Wieringa, B. Constitutive and regulated modes of splicing produce six major myotonic dystrophy protein kinase (DMPK) isoforms with distinct properties (2000), Hum. Mol. Genet., 9, 605-616.
[Mahadevan 1993] Mahadevan, M.S.; Amemiya, C.; Jansen, G.; Sabourin, L.; Baird, S.; Neville, C.E.; Wormskamp, N.; Segers, B.; Batzer, M.; Lamerdin, J.; et al. Structure and genomic sequence of the myotonic dystrophy (DM kinase) gene (1993), Hum. Mol. Genet., 2, 299-304.
[Jansen 1993] Jansen, G.; Bartolomei, M.; Kalscheuer, V.; Merkx, G.; Wormskamp, N.; Mariman, E.; Smeets, D.; Ropers, H.H.; Wieringa, B. No imprinting involved in the expression of DM-kinase mRNAs in mouse and human tissues (1993), Hum. Mol. Genet., 2, 1221-1227.
[Jansen 1992] Jansen, G.; Mahadevan, M.; Amemiya, C.; Wormskamp, N.; Segers, B.; Hendriks, W.; O'Hoy, K.; Baird, S.; Sabourin, L.; Lennon, G.; et al. Characterization of the myotonic dystrophy region predicts multiple protein isoform-encoding mRNAs (1992), Nat. Genet., 1, 261-266.
[Altomare 1995] Altomare, D.A.; Guo, K.; Cheng, J.Q.; Sonoda, G.; Walsh, K.; Testa, J.R. Cloning, chromosomal localization and expression analysis of the mouse Akt2 oncogene (1995), Oncogene, 11, 1055-1060.
[Matthews 1999] Matthews, S.A.; Rozengurt, E.; Cantrell, D. Characterization of serine 916 as an in vivo autophosphorylation site for protein kinase D/Protein kinase Cmu (1999), J. Biol. Chem., 274, 26543-26549.
[Valverde 1994] Valverde, A.M.; Sinnett-Smith, J.; Van Lint, J.; Rozengurt, E. Molecular cloning and characterization of protein kinase D: a target for diacylglycerol and phorbol esters with a distinctive catalytic domain (1994), Proc. Natl. Acad. Sci. USA, 91, 8572-8576.
[Kispert 1999] Kispert, A.; Stoger, R.J.; Caparros, M.; Herrmann, B.G. The mouse Rsk3 gene maps to the Leh66 elements carrying the t-complex responder Tcr (1999), Mamm. Genome, 10, 794-802.
[Shima 1998] Shima, H.; Pende, M.; Chen, Y.; Fumagalli, S.; Thomas, G.; Kozma, S.C. Disruption of the p70(s6k)/p85(s6k) gene reveals a small mouse phenotype and a new functional S6 kinase (1998), EMBO J., 17, 6649-6659.
[Sanchez 1997] Sanchez, Y.; Wong, C.; Thoma, R.S.; Richman, R.; Wu, Z.; Piwnica-Worms, H.; Elledge, S.J. Conservation of the Chk1 checkpoint pathway in mammals: linkage of DNA damage to Cdk regulation through Cdc25 (1997), Science, 277, 1497-1501.
[Flaggs 1997] Flaggs, G.; Plug, A.W.; Dunks, K.M.; Mundt, K.E.; Ford, J.C.; Quiggle, M.R.; Taylor, E.M.; Westphal, C.H.; Ashley, T.; Hoekstra, M.F.; Carr, A.M. Atm-dependent interactions of a mammalian chk1 homolog with meiotic chromosomes (1997), Curr. Biol., 7, 977-986.
[Tomoda 1999] Tomoda, T.; Bhatt, R.S.; Kuroyanagi, H.; Shirasawa, T.; Hatten, M.E. A mouse serine/threonine kinase homologous to C. elegans UNC51 functions in parallel fiber formation of cerebellar granule neurons (1999), Neuron, 24, 833-846.
[Yan 1998] Yan, J.; Kuroyanagi, H.; Kuroiwa, A.; Matsuda, Y.; Tokumitsu, H.; Tomoda, T.; Shirasawa, T.; Muramatsu, M. Identification of mouse ULK1, a novel protein kinase structurally related to C. elegans UNC-51 (1998), Biochem. Biophys. Res. Commun., 246, 222-227.
[Laverty 1998] Laverty, H.G.; Wilson, J.B. Murine CASK is disrupted in a sex-linked cleft palate mouse mutant (1998), Genomics, 53, 29-41.
[Gardner 2000] Gardner, H.P.; Wertheim, G.B.; Ha, S.I.; Copeland, N.G.; Gilbert, D.J.; Jenkins, N.A.; Marquis, S.T.; Chodosh, L.A. Cloning and characterization of Hunk, a novel mammalian SNF1-related protein kinase (2000), Genomics, 63, 46-59.
[Korobko 1997] Korobko, I.V.; Kabishev, A.A.; Kiselev, S.L. Identification of the new protein kinase specifically transcribed in mouse tumors with high metastatic potential (1997), Dokl. Akad. Nauk, 354, 554-556.
[Matsuoka 1998] Matsuoka, S.; Huang, M.; Elledge, S.J. Linkage of ATM to cell cycle regulation by the Chk2 protein kinase (1998), Science, 282, 1893-1897.
[Burgess 1999] Burgess, H.A.; Martinez, S.; Reiner, O. KIAA0369, doublecortin-like kinase, is expressed during brain development (1999), J. Neurosci. Res., 58, 567-575.
[Kusuda 1999] Kusuda, J.; Hirai, M.; Tanuma, R.; Hashimoto, K. cDNA cloning and chromosome mapping of the mouse casein kinase I epsilon gene (Csnk1e) (1999), Cytogenet. Cell Genet., 87, 99-101.
[Orlandini 1998] Orlandini, M.; Semplici, F.; Ferruzzi, R.; Meggio, F.; Pinna, L.A.; Oliviero, S. Protein kinase CK2alpha' is induced by serum as a delayed early gene and cooperates with Ha-ras in fibroblast transformation (1998), J. Biol. Chem., 273, 21291-21297.
[Seldin 1995] Seldin, D.C.; Leder, P. Casein kinase II alpha transgene-induced murine lymphoma: relation to theileriosis in cattle (1995), Science, 267, 894-897.
[Xu 1998] Xu, X.; Rich, E.S., Jr.; Seldin, D.C. Murine protein kinase CK2 alpha: cDNA and genomic cloning and chromosomal mapping (1998), Genomics, 48, 79-86.
[Kawai 2001] Kawai, J.; Shinagawa, A.; Shibata, K.; Yoshino, M.; Itoh, M.; et al. Functional annotation of a full-length mouse cDNA collection (2001), Nature, 409, 685-690.
[Johnston 2000] Johnston, A.M.; Naselli, G.; Gonez, L.J.; Martin, R.M.; Harrison, L.C.; DeAizpurua, H.J. SPAK, a STE20/SPS1-related kinase that activates the p38 pathway (2000), Oncogene, 19, 4290-4297.
[Burbelo 1999] Burbelo, P.D.; Kozak, C.A.; Finegold, A.A.; Hall, A.; Pirone, D.M. Cloning, central nervous system expression and chromosomal mapping of the mouse PAK-1 and PAK-3 genes (1999), Gene, 232, 209-215.
[Bagrodia 1995] Bagrodia, S.; Taylor, S.J.; Creasy, C.L.; Chernoff, J.; Cerione, R.A. Identification of a mouse p21Cdc42/Rac activated kinase (1995), J. Biol. Chem., 270, 22731-22737.
[Maucuer 1997] Maucuer, A.; Ozon, S.; Manceau, V.; Gavet, O.; Lawler, S.; Curmi, P.; Sobel, A. KIS is a protein kinase with an RNA recognition motif (1997), J. Biol. Chem., 272, 23151-23156.
[Maucuer 1995] Maucuer, A.; Camonis, J.H.; Sobel, A. Stathmin interaction with a putative kinase and coiled-coil-forming protein domains (1995), Proc. Natl. Acad. Sci. USA, 92, 3100-3104.
[Wang 2001a] Wang, Y.; Hofmann, T.G.; Runkel, L.; Haaf, T.; Schaller, H.; Debatin, K.; Hug, H. Isolation and characterization of cDNAs for the protein kinase HIPK2 (2001), Biochim. Biophys. Acta, 1518, 168-172.
[Wang 2000] Wang, W.; Link, V.; Green, J.M. Identification and cloning of a CD43-associated serine/threonine kinase (2000), Cell. Immunol., 205, 34-39.
[Kim 1999] Kim, Y.H.; Choi, C.Y.; Kim, Y. Covalent modification of the homeodomain-interacting protein kinase 2 (HIPK2) by the ubiquitin-like protein SUMO-1 (1999), Proc. Natl. Acad. Sci. USA, 96, 12350-12355.
[Taylor 1997] Taylor, S.S.; McKeon, F. Kinetochore localization of murine Bub1 is required for normal mitotic timing and checkpoint response to spindle damage (1997), Cell, 89, 727-735.
[Pangilinan 1997] Pangilinan, F.; Li, Q.; Weaver, T.; Lewis, B.C.; Dang, C.V.; Spencer, F. Mammalian BUB1 protein kinases: map positions and in vivo expression (1997), Genomics, 46, 379-388.
[Davenport 1999] Davenport, J.W.; Fernandes, E.R.; Harris, L.D.; Neale, G.A.; Goorha, R. The mouse mitotic checkpoint gene bub1b, a novel bub1 family member, is expressed in a cell cycle-dependent manner (1999), Genomics, 55, 113-117.
[Ohta 2000] Ohta, S.; Takeuchi, M.; Deguchi, M.; Tsuji, T.; Gahara, Y.; Nagata, K. A novel transcriptional factor with Ser/Thr kinase activity involved in the transforming growth factor (TGF)-beta signalling pathway (2000), Biochem. J., 350, 395-404.
[Berson 1999] Berson, A.E.; Young, C.; Morrison, S.L.; Fujii, G.H.; Sheung, J.; Wu, B.; Bolen, J.B.; Burkhardt, A.L. Identification and characterization of a myristylated and palmitylated serine/threonine protein kinase (1999), Biochem. Biophys. Res. Commun., 259, 533-538.
[Stairs 1998] Stairs, D.B.; Perry Gardner, H.; Ha, S.I.; Copeland, N.G.; Gilbert, D.J.; Jenkins, N.A.; Chodosh, L.A. Cloning and characterization of Krct, a member of a novel subfamily of serine/threonine kinases (1998), Hum. Mol. Genet., 7, 2157-2166.
[Ligos 1998] Ligos, J.M.; Gerwin, N.; Fernandez, P.; Gutierrez-Ramos, J.C.; Bernad, A. Cloning, expression analysis, and functional characterization of PKL12, a member of a new subfamily of ser/thr kinases (1998), Biochem. Biophys. Res. Commun., 249, 380-384.
[Kurioka 1998] Kurioka, K.; Nakagawa, K.; Denda, K.; Miyazawa, K.; Kitamura, N. Molecular cloning and characterization of a novel protein serine/threonine kinase highly expressed in mouse embryo (1998), Biochim. Biophys. Acta, 1443, 275-284.
[Kim 1998b] Kim, J.M.; Sato, N.; Yamada, M.; Arai, K.; Masai, H. Growth regulation of the expression of mouse cDNA and gene encoding a serine/threonine kinase related to Saccharomyces cerevisiae CDC7 essential for G1/S transition. Structure, chromosomal localization, and expression of mouse gene for S. cerevisiae Cdc7-related kinase (1998), J. Biol. Chem., 273, 23248-23257.
[Wang 2001b] Wang, P.J.; McCarrey, J.R.; Yang, F.; Page, D.C. An abundance of X-linked genes expressed in spermatogonia (2001), Nat. Genet., 27, 422-426.
[Phin 2003] Phin, S.; Kupferwasser, D.; Lam, J.; Lee-Fruman, K.K. Mutational analysis of ribosomal S6 kinase 2 shows differential regulation of its kinase activity from that of ribosomal S6 kinase 1 (2003), Biochem. J., 373, 583-591.
[Bucko-Justyna 2005] Bucko-Justyna, M.; Lipinski, L.; Burgering, B.M.; Trzeciak, L. Characterization of testis-specific serine-threonine kinase 3 and its activation by phosphoinositide-dependent kinase-1-dependent signalling (2005), FEBS J., 272, 6310-6323.
[Mukai 2003] Mukai, H. The structure and function of PKN, a protein kinase having a catalytic domain homologous to that of PKC (2003), J. Biochem., 133, 17-27.
[Lambourne 2005] Lambourne, S.L.; Sellers, L.A.; Bush, T.G.; Choudhury, S.K.; Emson, P.C.; Suh, Y.H.; Wilkinson, L.S. Increased tau phosphorylation on mitogen-activated protein kinase consensus sites and cognitive decline in transgenic models for Alzheimer's disease and FTDP-17: evidence for distinct molecular processes underlying tau abnormalities (2005), Mol. Cell. Biol., 25, 278-293.
[Spiridonov 2005] Spiridonov, N.A.; Wong, L.; Zerfas, P.M.; Starost, M.F.; Pack, S.D.; Paweletz, C.P.; Johnson, G.R. Identification and characterization of SSTK, a serine/threonine protein kinase essential for male fertility (2005), Mol. Cell. Biol., 25, 4250-4261.
[Cho 2007] Cho, Y.Y.; Yao, K.; Kim, H.G.; Kang, B.S.; Zheng, D.; Bode, A.M.; Dong, Z. Ribosomal S6 kinase 2 is a key regulator in tumor promoter induced cell transformation (2007), Cancer Res., 67, 8104-8112.
[Wei 2007] Wei, Y.; Fu, G.; Hu, H.; Lin, G.; Yang, J.; Guo, J.; Zhu, Q.; Yu, L. Isolation and characterization of mouse testis specific serine/threonine kinase 5 possessing four alternatively spliced variants (2007), J. Biochem. Mol. Biol., 40, 749-756.
[Brauksiepe 2008] Brauksiepe, B.; Mujica, A.O.; Herrmann, H.; Schmidt, E.R. The Serine/threonine kinase Stk33 exhibits autophosphorylation and phosphorylates the intermediate filament protein Vimentin (2008), BMC Biochem., 9, 25.
[Garland 2008] Garland, P.; Quraishe, S.; French, P.; OConnor, V. Expression of the MAST family of serine/threonine kinases (2008), Brain Res., 1195, 12-19.
[Li 2008] Li, L.F.; Liao, S.K.; Huang, C.C.; Hung, M.J.; Quinn, D.A. Serine/threonine kinase-protein kinase B and extracellular signal-regulated kinase regulate ventilator-induced pulmonary fibrosis after bleomycin-induced acute lung injury: a prospective, controlled animal experiment (2008), Crit. Care, 12, R103.
[Jung 2008] Jung, H.; Seong, H.A.; Ha, H. Murine protein serine/threonine kinase 38 activates apoptosis signal-regulating kinase 1 via Thr838 phosphorylation (2008), J. Biol. Chem., 283, 34541-34553.
[Mao 2008] Mao, K.; Kobayashi, S.; Jaffer, Z.M.; Huang, Y.; Volden, P.; Chernoff, J.; Liang, Q. Regulation of Akt/PKB activity by P21-activated kinase in cardiomyocytes (2008), J. Mol. Cell. Cardiol., 44, 429-434.
[Duffy 2009] Duffy, P.; Schmandke, A.; Schmandke, A.; Sigworth, J.; Narumiya, S.; Cafferty, W.B.; Strittmatter, S.M. Rho-associated kinase II (ROCKII) limits axonal growth after trauma within the adult mouse spinal cord (2009), J. Neurosci., 29, 15266-15276.
[Densham 2009] Densham, R.M.; ONeill, E.; Munro, J.; Koenig, I.; Anderson, K.; Kolch, W.; Olson, M.F. MST kinases monitor actin cytoskeletal integrity and signal via c-Jun N-terminal kinase stress-activated kinase to regulate p21Waf1/Cip1 stability (2009), Mol. Cell. Biol., 29, 6380-6390.
[Cao 2010] Cao, Y.; Li, H.; Liu, H.; Zheng, C.; Ji, H.; Liu, X. The serine/threonine kinase LKB1 controls thymocyte survival through regulation of AMPK activation and Bcl-XL expression (2010), Cell Res., 20, 99-108.
[Seong 2012] Seong, H.; Ha, H. Murine protein serine-threonine kinase 38 activates p53 function through Ser 15 phosphorylation (2012), J. Biol. Chem., 287, 20797-20810.
[Shang 2010] Shang, P.; Baarends, W.; Hoogerbrugge, J.; Ooms, M.; Van Cappellen, W.; De Jong, A.; Dohle, G.; Van Eenennaam, H.; Gossen, J.; Grootegoed, J. Functional transformation of the chromatoid body in mouse spermatids requires testis-specific serine/threonine kinases (2010), J. Cell Sci., 123, 331-339.
[Kim 2011] Kim, J.; Son, J.; Jang, Y.; Lee, D.; Kang, N.; Jung, S.; Heo, Y.; Lee, K.; Lee, H. Luteolin, a novel natural inhibitor of tumor progression locus 2 serine/threonine kinase, inhibits tumor necrosis factor-alpha-induced cyclooxygenase-2 expression in JB6 mouse epidermis cells (2011), J. Pharmacol. Exp. Ther., 338, 1013-1022.
[Wei 2013] Wei, Y.; Wang, X.; Fu, G.; Yu, L. Testis specific serine/threonine kinase 4 (Tssk4) maintains its kinase activity by phosphorylating itself at Thr-197 (2013), Mol. Biol. Rep., 40, 439-447.
[Fu 2016a] Fu, G.; Wei, Y.; Wang, X.; Yu, L. Phosphorylated testis-specific serine/threonine kinase 4 may phosphorylate Crem at Ser-117 (2016), Biosci. Biotechnol. Biochem., 80, 1088-1094.
[Millon-Fremillon 2013] Millon-Fremillon, A.; Brunner, M.; Abed, N.; Collomb, E.; Ribba, A.; Block, M.; Albiges-Rizo, C.; Bouvard, D. Calcium and calmodulin-dependent serine/threonine protein kinase type II (CaMKII)-mediated intramolecular opening of integrin cytoplasmic domain-associated protein-1 (ICAP-1alpha) negatively regulates beta1 integrins (2013), J. Biol. Chem., 288, 20248-20260.
[Schael 2013a] Schael, S.; Nuechel, J.; Mueller, S.; Petermann, P.; Kormann, J.; Perez-Otano, I.; Martinez, S.; Paulsson, M.; Plomann, M. Casein kinase 2 phosphorylation of protein kinase C and casein kinase 2 substrate in neurons (PACSIN) 1 protein regulates neuronal spine formation (2013), J. Biol. Chem., 288, 9303-9312.
[Greer 2014a] Greer, Y.; Westlake, C.; Gao, B.; Bharti, K.; Shiba, Y.; Xavier, C.; Pazour, G.; Yang, Y.; Rubin, J. Casein kinase 1delta functions at the centrosome and Golgi to promote ciliogenesis (2014), Mol. Biol. Cell, 25, 1629-1640.
[Fu 2016b] Fu, G.; Wei, Y.; Wang, X.; Yu, L. Phosphorylated testis-specific serine/threonine kinase 4 may phosphorylate Crem at Ser-117 (2016), Biosci. Biotechnol. Biochem., 80, 1088-1094 .
[Schael 2013b] Schael, S.; Nuechel, J.; Mueller, S.; Petermann, P.; Kormann, J.; Perez-Otano, I.; Martinez, S.; Paulsson, M.; Plomann, M. Casein kinase 2 phosphorylation of protein kinase C and casein kinase 2 substrate in neurons (PACSIN) 1 protein regulates neuronal spine formation (2013), J. Biol. Chem., 288, 9303-9312 .
[Greer 2014b] Greer, Y.; Westlake, C.; Gao, B.; Bharti, K.; Shiba, Y.; Xavier, C.; Pazour, G.; Yang, Y.; Rubin, J. Casein kinase 1delta functions at the centrosome and Golgi to promote ciliogenesis (2014), Mol. Biol. Cell, 25, 1629-1640 .
[An 2013b] An, N.; Lin, Y.; Mahajan, S.; Kellner, J.; Wang, Y.; Li, Z.; Kraft, A.; Kang, Y. Pim1 serine/threonine kinase regulates the number and functions of murine hematopoietic stem cells (2013), Stem Cells, 31, 1202-1212 .
[Akizuki 2018] Akizuki, K.; Toyama, T.; Yamashita, M.; Sugiyama, Y.; Ishida, A.; Kameshita, I.; Sueyoshi, N. Facile preparation of highly active casein kinase 1 using Escherichia coli constitutively expressing lambda phosphatase (2018), Anal. Biochem., 549, 99-106 .
[Lv 2020] Lv, Y.; Chen, J.; Hu, J.; Qian, Y.; Kong, Y.; Fu, L. Nonmuscle myosin heavy chain IIA-mediated exosome release via regulation of the Rho-associated kinase 1/myosin light chains/actin pathway (2020), Front. Pharmacol., 11, 598592 .
[Kearney 2019] Kearney, A.; Cooke, K.; Norris, D.; Zadoorian, A.; Krycer, J.; Fazakerley, D.; Burchfield, J.; James, D. Serine 474 phosphorylation is essential for maximal Akt2 kinase activity in adipocytes (2019), J. Biol. Chem., 294, 16729-16739 .
[Eng 2017] Eng, G.; Ediso, E.; Virshup, D. Site-specific phosphorylation of casein kinase 1 delta (CK1delta) regulates its activity towards the circadian regulator PER2 (2017), PLoS ONE, 12, e0177834 .